# CTLA4
Organism: Homo sapiens

Complexes listed under this subunit:
CTLA4 x2, CD86 x2 [PDB; PDB:1i85]
CTLA4 x2 [PDB; PDB:8gab, PDB:5xj3, PDB:7elx, PDB:7dv4, PDB:3osk, PDB:7su0, PDB:6rp8, PDB:5tru]